Organism: Staphylococcaceae
Source: RegPrecise 3
Regulator type: Transcription factor
Regulation mode: repressor
Genomes: Staphylococcus aureus subsp. aureus N315 (21 genes); Staphylococcus epidermidis ATCC 12228 (21 genes); Staphylococcus haemolyticus JCSC1435 (17 genes); Staphylococcus saprophyticus subsp. saprophyticus ATCC 15305 (23 genes); Staphylococcus carnosus subsp. carnosus TM300 (16 genes); Macrococcus caseolyticus JCSC5402 (10 genes); Staphylococcus capitis SK14 (20 genes)
Most common sites: TTATTCCGATTAGAATAATAAGAATAA, TAATTATTACTTATTTTATCGGATTTA, TTATTCTTAGCATACTAGTCGGAATTA, TAATTCCTATTAAAATAGTAGGGATTA, TAAAGTCGAGTGTTAAACTAGGAATAA, TAATACATACTAAACTTATCGGAAATG

Regulated gene orthologs, most conserved first:
- tcyP (L-cystine uptake protein tcyP): 7 of 7 genomes (SA0368, SE2354, SH2589, SSP2329, Sca_0042, MCCL_0267, STACA0001_1450)
- tcyA (L-cystine uptake ABC transporter, L-cystine-binding protein TcyA): 7 of 7 genomes (SA2202, SE1993, SH0639, SSP0242, Sca_1910, MCCL_1425, STACA0001_1063)
- tcyB (L-cystine uptake ABC transporter, permease protein TcyB): 7 of 7 genomes (SA2201, SE1992, SH0640, SSP0243, Sca_1909, MCCL_1424, STACA0001_1064)
- tcyC (L-cystine uptake ABC transporter, ATP-binding protein TcyC): 7 of 7 genomes (SA2200, SE1991, SH0641, SSP0244, Sca_1908, MCCL_1423, STACA0001_1065)
- SA2080 (putative acyl-CoA dehydrogenase): 7 of 7 genomes (SA2080, SE1858, SH0767, SSP0622, Sca_1777, MCCL_0131, STACA0001_1208)
- luxS (S-ribosylhomocysteinase): 7 of 7 genomes (SA1936, SE1732, SH0901, SSP0751, Sca_1637, MCCL_1791, STACA0001_0838)
- mccA (cystathionine beta-synthase): 7 of 7 genomes (SA0418, SE2324, SH2549, SSP0252, Sca_0086, MCCL_1789, STACA0001_1480)
- mccB (cystathionine gamma-lyase): 7 of 7 genomes (SA0419, SE2323, SH2548, SSP0253, Sca_0087, MCCL_1790, STACA0001_1481)
- cysK (cysteine synthase): 7 of 7 genomes (SA0471, SE2270, SH2497, SSP2243, Sca_0164, MCCL_1900, STACA0001_2088)
- cysJ (sulfite reductase [NADPH] flavoprotein, alpha-component): 6 of 7 genomes (SA2413, SE2180, SH0414, SSP2408, Sca_0059, STACA0001_1811)
- SA1850 (putative transporter for thiosulphate): 5 of 7 genomes (SA1850, SE1646, SSP0834, Sca_1551, MCCL_0379)
- sirC (Precorrin-2 dehydrogenase): 5 of 7 genomes (SA2412, SE2177, SH0417, SSP2404, STACA0001_1808)
- cysI (sulfite reductase (NADPH) hemoprotein, beta-component): 5 of 7 genomes (SE2179, SH0415, SSP2407, Sca_0060, STACA0001_1810)
- cysG (uroporphyrin-III C-methyltransferase): 5 of 7 genomes (SE2178, SH0416, SSP2406, Sca_0061, STACA0001_1809)
- ytnM (conserved membrane protein YtnM): 5 of 7 genomes (SE2176, SH0418, SSP2403, Sca_0062, STACA0001_1807)
- cysD (sulfate adenylyltransferase): 5 of 7 genomes (SE2175, SH0419, SSP2402, Sca_0063, STACA0001_1806)
- cysC (adenylylsulfate kinase): 5 of 7 genomes (SE2174, SH0420, SSP2401, Sca_0064, STACA0001_1805)
- metN2 (methionine ABC transporter paralog, ATP-binding protein MetN2): 3 of 7 genomes (SA0420, SE2322, STACA0001_1483)
- metP2 (methionine ABC transporter paralog, permease protein MetP2): 3 of 7 genomes (SA0421, SE2321, STACA0001_1484)
- metQ2 (methionine ABC transporter paralog, substrate-binding protein MetQ2): 3 of 7 genomes (SA0422, SE2320, STACA0001_1485)
- cysH (phosphoadenosine phosphosulfate reductase): 3 of 7 genomes (SE2181, SH0413, STACA0001_1812)
- ssuB (sulfonate ABC transporter, ATPase component): 2 of 7 genomes (SA0166, SSP0459)
- ssuA (sulfonate ABC transporter, substrate-binding component): 2 of 7 genomes (SA0167, SSP0458)
- ssuC (sulfonate ABC transporter, permease component): 2 of 7 genomes (SA0168, SSP0457)
- SA0169 (putative acyl-CoA dehydrogenase): 2 of 7 genomes (SA0169, SSP0456)
- SA0165 (hypothetical protein): 2 of 7 genomes (SA0165, SSP0460)
- SA0198 (oligopeptide transport ATP-binding protein): 1 of 7 genomes (SA0198)
- SSP2405 (sirohydrochlorin ferrochelatase): 1 of 7 genomes (SSP2405)

Regulog: CymR - Staphylococcaceae
Biological process: Cysteine metabolism
Effector: O-acetyl-L-serine; CysK, cysteine synthetase
Regulator family: Rrf2
